3-O-[alpha-L-Rha-(1->4)-[alpha-L-Rha-(1->2)]-beta-D-Glc]diosgenin hydrolase (diosgenin-forming)
KEGG reaction R10581

Equation
Dioscin + 3 H2O <=> D-Glucose + 2 L-Rhamnose + Diosgenin

Compounds
* H2O (C00001, H2O)
* D-Glucose (C00031, C6H12O6)
* L-Rhamnose (C00507, C6H12O5)
* Dioscin (C08897, C45H72O16)
* Diosgenin (C08898, C27H42O3)

Substrate-product pairs
* L-Rhamnose / Dioscin (RC00049)
* Dioscin / Diosgenin (RC00049)
* D-Glucose / Dioscin (RC03211)

Enzymes
* dioscin glycosidase (diosgenin-forming) (EC 3.2.1.189)

Cross-references
* RHEA: 36830
